The Autotransporter-2 (AT-2) Family (TC 1.B.40)

Transporter Classification Database family. Class 1: Channels/Pores; subclass 1.B: β-Barrel Porins.

The Yersinia adhesin -A (YadA) of Y. enterocolitica is a trimeric autotransporter adhesion with three major domains: an N-terminal head mediating adherence to host cells, a stalk involved in serum resistance, and a C-terminal anchor that forms a membrane pore and is responsible for the autotransport function. The anchor contains a glycine residue, nearly invariant throughout trimeric autotransporter adhesins, that faces the pore lumen: This conserved glycine residue affects both the export and the stability of YadA, and consequently some of its putative functions in pathogenesis (Reggenkamp et al., 2003; Grosskinsky et al., 2007). YadA mediates attachment to the surfaces of host cells and protects the bacteria against complement and the bactericidal activities of defensins (El Tahir and Skurnik, 2001). This protein is the prototype of a family of bacterial adhesins that form oligomeric lollypop-like structures anchored in the outer membrane by their C-termini. The AT-2 family has also been called the oligomeric coiled-coil adhesin (Oca) family (Desvaux et al. 2004). Leo et al. (2012) review these and other (putative) autotransporters. Several reports suggest that AT2 proteins may not alone translocate their passenger domains to the outer surface of the outer membrane, but instead may use the β-barrel assembly machinery (BAM complex) to accomplish this task (Peterson et al. 2018). This conclusion has been confirmed (van Ulsen et al. 2018).

The C-terminal region (residues 355-422) of YadA consists of four amphipathic β-strands and is necessary and sufficient for the outer membrane insertion of this trimeric adhesin. It is also responsible for oligomerization. The linker region (residues 331-369) is required for outer membrane translocation of the N-terminal passenger domain. In these functional respects, YadA resembles the autotransporters of the AT family (TC #1.B.12). The C-terminal translator domains of AT-2 Oca proteins of different origin are efficient translocators of the YadA passenger-domain. Further, the cognate TLD of YadA is essential for bacterial survival in human serum and mouse virulence (Ackermann et al., 2008).

YadA shows no sequence similarity with AT proteins in the C-terminal AT domain. Moreover, while the C-terminal porin regions of AT family members are of about 250 residues, exhibit about 14 transmembrane β-strands and form large oligomers (8-10 mers), the C-terminal pore-forming anchors of AT-2 family members are only of about 70 residues, have just 4 transmembrane β-strands, and form trimers. These facts suggest that the pore-forming units that translocate their N-terminal passenger domains evolved independently. They therefore belong to distinct families.

Hundreds of homologues of YadA have been sequenced. They have been termed invasins, immunoglobulin binding proteins, serum resistance proteins and hemagglutinins. They are encoded in the genomes of a wide variety of Gram-negative bacteria and their phage. They vary in size (340- >4000 aas) with multiple (2-8) repeat domains of about 150 residues, and these may consist of smaller repeat units.Tthe translocation process of autotransporters and the structural motifs that are unique to this class of proteins have been reviewed (Kiessling et al. 2019).

NhhA, Neisseria hia/hsf homologue, or GNA0992, is an oligomeric outer membrane protein of Neisseria meningitidis, included in the family of trimeric autotransporter adhesins. The last 72 C-terminal residues allow trimerization and localization of the N-terminal protein domain to the bacterial surface. E. coli strains expressing NhhA were able to adhere to epithelial cells. NhhA is a multifunctional adhesin, able to promote the bacterial adhesion to host cells and extracellular matrix components (Scarselli et al., 2006).

Haemagglutinins of B. xenovorans (1.B.40.1.2) contain repeat sequences that are homologous to repeat sequences in AT1 proteins and the toxins of TC# 1.C.11.1.4, 1.C.57.3.4 and 1.C.75.1.1, members of the RTX superfamily, as well as other toxins in these families, and TolA (2.C.1.2.1). These repeat sequences probably mediate protein-protein interacts and comprise parts of toxins.

The reaction catalyzed by YadA is:

N-terminal substrate domain (periplasm) → N-terminal substrate domain (outer surface of outer membrane)